Pathway figure: PTEN signaling pathway
Paper: Comparative gene expression profiling between human cultured myotubes and skeletal muscle tissue. Frederic Raymond, et al. BMC Genomics. 2010;11:125-125. PMC2838843, F3
Text mining of the figure suggests these Homo sapiens genes: PTEN, MAG, BAD
Text mining of the figure suggests these Mus musculus genes: Pten, ras, Mag, Bad, nd

Caption: PTEN signaling pathway. Graphical representation of the differentially expressed genes in cultured myotubes compared to SM tissue and their molecular relationships. Genes are represented as nodes. Node color indicates the direction of change of gene expression. Downregulated genes are highlighted in green and upregulated genes in red. Color intensity corresponds to the magnitude of change. Nodes are displayed using various shapes that represent the functional class of the gene product. The lines in between genes represent known interactions. The pathway image was created using IPA software.
